# HDAC3
Type: protein
Organism: Homo sapiens
Identifier: O15379
Protein name: Histone deacetylase 3

Targets:
HDAC3 up-regulates E2F1 by binding. PMID 23213415
HDAC3 up-regulates HDAC1 by binding; target in SMAD7/HDAC1/E2F-1. PMID 23213415
HDAC3 up-regulates SMAD7 by binding. PMID 23213415
HDAC3 up-regulates SMAD7/HDAC1/E2F-1 (complex) by binding. PMID 23213415
HDAC3 stabilizes FASN by deacetylation. PMID 27758890
HDAC3 down-regulates the activity of YY1 by deacetylation. PMID 11486036
HDAC3 represses the expression of ATP6V0E2 by transcriptional regulation. PMID 30375985
HDAC3 represses the expression of CDH1 by transcriptional regulation. PMID 25726523